7,12-dimethylbenz(a)anthracene-3,4-dihydrodiol
organism not stated, Comparative Toxicogenomics Database, MeSH C024024

Interactions in context:
- EPHX1 results in increased chemical synthesis of 7,12-dimethylbenz(a)anthracene-3,4-dihydrodiol (PMID 19027032)
